Organism: Homo sapiens

Regulation collected from pathway and interaction resources:
SHBG (Sex hormone-binding globulin) acts on [this gene product] [CellTalkDB, Cellinker, EMBRACE, Fantom5, HPRD, Ramilowski2015, iTALK; PMID 15862967]
FOXP3 (Forkhead box protein P3) regulates transcription of [this gene product] [HTRIdb; PMID 20554955]

Intercellular roles and location: cell surface, intracellular, plasma membrane, transmembrane, transporter

Target: SLC37A1
Identifier: P57057
Protein name: Glucose-6-phosphate exchanger SLC37A1